SARDH (Homo sapiens): relations recorded in Comparative Toxicogenomics Database

SARDH is affected by Aflatoxin B2 alpha [PMID 30157460]; Arsenic [PMID 18414638]; N(alpha)-methyl-L-tryptophan [PMID 31054353]; N-Nitrosopyrrolidine [PMID 32234424]; O-methyleugenol [PMID 32234424]; Resveratrol [PMID 23557933]; Selenium [PMID 19244175]; Zinc deficiency [PMID 18356318]; aflatoxin B1 [PMID 20106945, 30157460]; amiodarone [PMID 19774075]; benzo[a]pyrene [PMID 19770486, 27901495, 30157460, 32234424]; benzo[e]pyrene [PMID 30157460]; bis(2-ethylhexyl) phthalate [PMID 31163220]; bisphenol A [PMID 21786754, 25181051, 30903817]; carcinogenic agent [PMID 22269147]; ethylparaben [PMID 37690743]; formaldehyde [PMID 27905399]; methapyrilene [PMID 30157460]; mutagen [PMID 22269147]; paracetamol [PMID 25704631, 29067470, 29246445, 33387578]; perfluorononanoic acid [PMID 32588087]; propanal [PMID 26079696]; sodium arsenite [PMID 28589171, 29301061, 29361514]; sunitinib [PMID 31533062]; urethane [PMID 28818685].